Organism: Mus musculus
Source: PhosphoSitePlus regulatory sites

Modified sites with a known effect (1):
- T236 phosphorylation: PLEHRRRtICGTPNY | domain Pkinase | function: enzymatic activity, induced | process: cytoskeletal reorganization | note: The T236E constitutively active mutant, showed arborization and rounding. | PMID 12651910

Protein: Plk2 (polo like kinase 2)
Protein type: EC 2.7.11.21; KINASE; Kinase, protein; Protein kinase, Other; Protein kinase, Ser/Thr (non-receptor); Tumor suppressor
UniProt: P53351
